RHEA:32143: L-arginine(in) = L-arginine(out)

Left side:
- L-arginine [L-argininium(1+)] (inside): CHEBI:32682; formula C6H15N4O2, charge 1; SMILES NC(=[NH2+])NCCC[C@H]([NH3+])C(=O)[O-]
Right side:
- L-arginine [L-argininium(1+)] (outside): CHEBI:32682; formula C6H15N4O2, charge 1; SMILES NC(=[NH2+])NCCC[C@H]([NH3+])C(=O)[O-]
Reaction SMILES (left to right): NC(=[NH2+])NCCC[C@H]([NH3+])C(=O)[O-]>>NC(=[NH2+])NCCC[C@H]([NH3+])C(=O)[O-]
Status: approved, transport across a membrane, chemically balanced.
Cross-references: Reactome R-HSA-352136.3; Reactome R-HSA-375768.3; Reactome R-HSA-375770.3; Reactome R-HSA-375776.3; Reactome R-HSA-375790.3; Reactome R-HSA-8932851.2; Reactome R-HSA-8952726.2; Reactome R-HSA-8959781.3; EcoCyc RXN66-448; MetaCyc RXN66-448

Enzymes curated in Swiss-Prot (73 proteins, 50 organisms):
- Deinococcus radiodurans (strain ATCC 13939 / DSM 20539 / JCM 16871 / CCUG 27074 / LMG 4051 / NBRC 15346 / NCIMB 9279 / VKM B-1422 / R1): slpA, Outer membrane protein SlpA (Q9RRB6; experimental; PMID:35577074)
- Escherichia coli (strain K12): argO, Arginine exporter protein ArgO (P11667; physiological direction left-to-right; experimental; PMID:15150242)
- Homo sapiens (Human): SLC38A8, Solute carrier family 38 member 8 (A6NNN8; by similarity); SLC7A1, High affinity cationic amino acid transporter 1 (P30825; experimental; PMID:9174363); CHRNA7, Neuronal acetylcholine receptor subunit alpha-7 (P36544; experimental; PMID:33735609); SLC7A2, Cationic amino acid transporter 2 (P52569; experimental; PMID:9174363); SLCO4C1, Solute carrier organic anion transporter family member 4C1 (Q6ZQN7; experimental; PMID:30865704); SLC25A29, Mitochondrial basic amino acids transporter (Q8N8R3; experimental; PMID:24652292); SLC7A3, Cationic amino acid transporter 3 (Q8WY07; experimental; PMID:11591158); SLC25A2, Mitochondrial ornithine transporter 2 (Q9BXI2; experimental; PMID:22262851, PMID:26403849)
- Mus musculus (Mouse): Slc7a2, Cationic amino acid transporter 2 (P18581; experimental; PMID:8195186, PMID:8385111, PMID:9174363); Chrna7, Neuronal acetylcholine receptor subunit alpha-7 (P49582; by similarity); Slc7a3, Cationic amino acid transporter 3 (P70423; experimental; PMID:9334265); Slc7a1, High affinity cationic amino acid transporter 1 (Q09143; experimental; PMID:1652100, PMID:1908564, PMID:9174363); Slc38a8, Solute carrier family 38 member 8 (Q5HZH7; experimental; PMID:25451601); Slco4c1, Solute carrier organic anion transporter family member 4C1 (Q8BGD4; by similarity); Slc25a29, Mitochondrial basic amino acids transporter (Q8BL03; by similarity)
- Plasmodium falciparum: CRT, Chloroquine resistance transporter (Q9N623; experimental; PMID:25733858)
- Plasmodium falciparum (isolate 3D7): CRT, Chloroquine resistance transporter (Q8IBZ9; experimental; PMID:25733858)
- Plasmodium falciparum (isolate 7G8): CRT, Chloroquine resistance transporter (W7FI62; experimental; PMID:25733858, PMID:31776516)
- Plasmodium vivax (strain Salvador I): NPT1, Cationic amino acid transporter 8 (A5K9W3; experimental; PMID:39905186)
- Rattus norvegicus (Rat): Slc7a2, Cationic amino acid transporter 2 (B5D5N9; by similarity); Slc7a3, Cationic amino acid transporter 3 (O08812; experimental; PMID:9079705); Slc7a1, High affinity cationic amino acid transporter 1 (P30823; by similarity); Chrna7, Neuronal acetylcholine receptor subunit alpha-7 (Q05941; by similarity); Slc25a29, Mitochondrial basic amino acids transporter (Q5HZE0; by similarity); Slco4c1, Solute carrier organic anion transporter family member 4C1 (Q71MB6; by similarity)
- Toxoplasma gondii (strain ATCC 50611 / Me49): ApiAT6-1, Amino acid transporter 6-1 (A0A125YQS6; experimental; PMID:34432856); NPT1, Arginine transporter 1 (S8EZA7; physiological direction right-to-left; experimental; PMID:28205520, PMID:34432856)
- Arabidopsis thaliana (Mouse-ear cress): CAT5, Cationic amino acid transporter 5 (O64759; physiological direction right-to-left; curator inference; PMID:15377779); CAT1, Cationic amino acid transporter 1 (Q84MA5; physiological direction right-to-left; curator inference; PMID:15377779, PMID:8618839); CAT2, Cationic amino acid transporter 2, vacuolar (Q9ASS7; physiological direction right-to-left; curator inference; PMID:24709150)
- Bos taurus (Bovine): CHRNA7, Neuronal acetylcholine receptor subunit alpha-7 (P54131; by similarity); SLC25A29, Mitochondrial basic amino acids transporter (Q08DK7; by similarity)
- Danio rerio (Zebrafish) (Brachydanio rerio): slc7a2, Cationic amino acid transporter 2 (Q5PR34; by similarity)
- Enterobacter sp. (strain 638): argO, Arginine exporter protein ArgO (A4WE68; physiological direction left-to-right; by sequence model)
- Escherichia coli O157:H7: argO, Arginine exporter protein ArgO (Q8XD10; physiological direction left-to-right; by sequence model)
- Escherichia coli O6:H1 (strain CFT073 / ATCC 700928 / UPEC): argO, Arginine exporter protein ArgO (Q8FE55; physiological direction left-to-right; by sequence model)
- Gallus gallus (Chicken): SLC7A2, Cationic amino acid transporter 2 (B3TP03; by similarity); CHRNA7, Neuronal acetylcholine receptor subunit alpha-7 (P22770; by similarity)
- Klebsiella pneumoniae subsp. pneumoniae (strain ATCC 700721 / MGH 78578): argO, Arginine exporter protein ArgO (A6TDS8; physiological direction left-to-right; by sequence model)
- Klebsiella variicola (strain 342) (Klebsiella pneumoniae): argO, Arginine exporter protein ArgO (B5XUC1; physiological direction left-to-right; by sequence model)
- Macaca mulatta (Rhesus macaque): CHRNA7, Neuronal acetylcholine receptor subunit alpha-7 (Q866A2; by similarity)
- Pectobacterium atrosepticum (strain SCRI 1043 / ATCC BAA-672) (Erwinia carotovora subsp. atroseptica): argO, Arginine exporter protein ArgO (Q6D090; physiological direction left-to-right; by sequence model)
- Pectobacterium carotovorum subsp. carotovorum (strain PC1): argO, Arginine exporter protein ArgO (C6DFG2; physiological direction left-to-right; by sequence model)
- Photorhabdus laumondii subsp. laumondii (strain DSM 15139 / CIP 105565 / TT01) (Photorhabdus luminescens subsp. laumondii): argO, Arginine exporter protein ArgO (Q7N183; physiological direction left-to-right; by sequence model)
- Pongo abelii (Sumatran orangutan) (Pongo pygmaeus abelii): SLCO4C1, Solute carrier organic anion transporter family member 4C1 (Q5RFF0; by similarity)
- Salmonella agona (strain SL483): argO, Arginine exporter protein ArgO (B5F5J1; physiological direction left-to-right; by sequence model)
- Salmonella choleraesuis (strain SC-B67): argO, Arginine exporter protein ArgO (Q57K48; physiological direction left-to-right; by sequence model)
- Salmonella enteritidis PT4 (strain P125109): argO, Arginine exporter protein ArgO (B5QXJ3; physiological direction left-to-right; by sequence model)
- Salmonella gallinarum (strain 287/91 / NCTC 13346): argO, Arginine exporter protein ArgO (B5RE27; physiological direction left-to-right; by sequence model)
- Salmonella heidelberg (strain SL476): argO, Arginine exporter protein ArgO (B4THE9; physiological direction left-to-right; by sequence model)
- Salmonella newport (strain SL254): argO, Arginine exporter protein ArgO (B4T5G7; physiological direction left-to-right; by sequence model)
- Salmonella paratyphi A (strain AKU_12601): argO, Arginine exporter protein ArgO (B5BFN1; physiological direction left-to-right; by sequence model)
- Salmonella paratyphi A (strain ATCC 9150 / SARB42): argO, Arginine exporter protein ArgO (Q5PJI9; physiological direction left-to-right; by sequence model)
- Salmonella paratyphi B (strain ATCC BAA-1250 / SPB7): argO, Arginine exporter protein ArgO (A9N3Q1; physiological direction left-to-right; by sequence model)
- Salmonella paratyphi C (strain RKS4594): argO, Arginine exporter protein ArgO (C0PY41; physiological direction left-to-right; by sequence model)
- Salmonella schwarzengrund (strain CVM19633): argO, Arginine exporter protein ArgO (B4TV35; physiological direction left-to-right; by sequence model)
- Salmonella typhi: argO, Arginine exporter protein ArgO (Q8Z3W2; physiological direction left-to-right; by sequence model)
- Salmonella typhimurium (strain LT2 / SGSC1412 / ATCC 700720): argO, Arginine exporter protein ArgO (Q8ZM68; physiological direction left-to-right; by sequence model)
- Serratia proteamaculans (strain 568): argO, Arginine exporter protein ArgO (A8GIT2; physiological direction left-to-right; by sequence model)
- Shigella flexneri: argO, Arginine exporter protein ArgO (Q7UBP8; physiological direction left-to-right; by sequence model)
- Sus scrofa (Pig): SLC7A2, Cationic amino acid transporter 2 (A8I499; by similarity)
- Xenopus laevis (African clawed frog): slc7a2, Cationic amino acid transporter 2 (Q6DCE8; by similarity)
- Yersinia enterocolitica serotype O:8 / biotype 1B (strain NCTC 13174 / 8081): argO, Arginine exporter protein ArgO (A1JPP8; physiological direction left-to-right; by sequence model)
- Yersinia pestis: argO, Arginine exporter protein ArgO (Q8ZHH6; physiological direction left-to-right; by sequence model)
- Yersinia pestis (strain Pestoides F): argO, Arginine exporter protein ArgO (A4TI93; physiological direction left-to-right; by sequence model)
- Yersinia pestis bv. Antiqua (strain Angola): argO, Arginine exporter protein ArgO (A9R4J5; physiological direction left-to-right; by sequence model)
- Yersinia pestis bv. Antiqua (strain Nepal516): argO, Arginine exporter protein ArgO (Q1CEY6; physiological direction left-to-right; by sequence model)
- Yersinia pseudotuberculosis serotype I (strain IP32953): argO, Arginine exporter protein ArgO (Q666Q4; physiological direction left-to-right; by sequence model)
- Yersinia pseudotuberculosis serotype IB (strain PB1/+): argO, Arginine exporter protein ArgO (B2K0R7; physiological direction left-to-right; by sequence model)
- Yersinia pseudotuberculosis serotype O:1b (strain IP 31758): argO, Arginine exporter protein ArgO (A7FF08; physiological direction left-to-right; by sequence model)
- Yersinia pseudotuberculosis serotype O:3 (strain YPIII): argO, Arginine exporter protein ArgO (B1JNR4; physiological direction left-to-right; by sequence model)

Literature: PMID:11591158, PMID:1652100, PMID:26403849, PMID:30865704, PMID:15150242, PMID:9174363, PMID:24652292, PMID:8195186
